Gluconeogenesis in Escherichia coli O6:H1 (strain CFT073 / ATCC 700928 / UPEC)

Class: Carbohydrate biosynthesis

Member: Fructose-1,6-bisphosphatase class 1, gene fbp (c5329), UniProt P0A994, EC 3.1.3.11
  beta-D-fructose 1,6-bisphosphate + H2O = beta-D-fructose 6-phosphate + phosphate [RHEA:11064]
  Cofactors: Mg(2+)
  Location: Cytoplasm
  Evidence for the pathway: by sequence model
Member: Fructose-1,6-bisphosphatase class 2, gene glpX (c4877), UniProt P0A9D0, EC 3.1.3.11
  beta-D-fructose 1,6-bisphosphate + H2O = beta-D-fructose 6-phosphate + phosphate [RHEA:11064]
  Cofactors: Mn(2+)
  Location: Cytoplasm
  Function: Catalyzes the hydrolysis of fructose 1,6-bisphosphate to fructose 6-phosphate.
Member: Phosphoenolpyruvate carboxykinase (ATP), gene pckA (c4176), UniProt Q8FCU4, EC 4.1.1.49
  oxaloacetate + ATP = phosphoenolpyruvate + ADP + CO2 [RHEA:18617]
  Cofactors: Mn(2+)
  Location: Cytoplasm
  Evidence for the pathway: by sequence model
Member: Glucose-6-phosphate isomerase, gene pgi (c4991), UniProt Q8FB44, EC 5.3.1.9
  alpha-D-glucose 6-phosphate = beta-D-fructose 6-phosphate [RHEA:11816]
  Location: Cytoplasm
  Function: Catalyzes the reversible isomerization of glucose-6-phosphate to fructose-6-phosphate.
  Evidence for the pathway: by sequence model
Member: Triosephosphate isomerase, gene tpiA (c4871), UniProt P0A859, EC 5.3.1.1
  D-glyceraldehyde 3-phosphate = dihydroxyacetone phosphate [RHEA:18585]
  Location: Cytoplasm
  Function: Involved in the gluconeogenesis. Catalyzes stereospecifically the conversion of dihydroxyacetone phosphate (DHAP) to D-glyceraldehyde-3-phosphate (G3P).
  Evidence for the pathway: by sequence model
